Automatic matches of the figure's words to Homo sapiens gene names (unchecked): ISG15, MX2, MX1

Caption: Type I IFN signaling pathway and transcriptional changes of selected ISGs in the spinal cord of TMEV- compared to mock-infected SJL/J mice. Left side: Pattern recognition receptors (PKR, RIG-I-like helicases, Toll-like receptors) recognize viral proteins and RNA, which induce the activation of second messengers (IFN regulatory factors, NF-κB). These signal transducers translocate into the nucleus and induce the transcription of IFNα/β. Right side: These type I IFNs bind to the type I IFN receptor (IFNAR) to initiate signal transduction via the JAK-STAT pathway. This pathway activates specific transcription factors (ISGF3), which translocate into the nucleus, bind to IFN-stimulated response element (ISRE) of the DNA, and induce the transcription of abundant ISGs including ISG15, PKR, OAS, and Mx. Thermometer-like icons display significant fold changes (P ≤ 0.05) at four time points (1 = 14 dpi, 2 = 42 dpi, 3 = 98 dpi, 4 = 196 dpi). Legend: IFN interferon, ISG IFN-stimulated gene, ISG15 ISG of 15 kDa, ISGF3 ISG factor 3, JAK janus kinase, Mx myxovirus-resistance gene, NF-κB nuclear factor of kappa light polypeptide gene enhancer in B cells, OAS 2′, 5′-oligoadenylate-synthetase, PKR protein kinase R, RIG-I retinoic acid-inducible gene, STAT signal transducer and activator of transcription, TMEV Theiler’s murine encephalomyelitis virus
Paper: Interferon-stimulated genes—essential antiviral effectors implicated in resistance to Theiler’s virus-induced demyelinating disease. Lin Li, et al. J Neuroinflammation. 2015;12:242. PMC4690264, F1
Pathway figure: Type I IFN signaling pathway and transcriptional changes of selected ISGs in the spinal cord of TMEV- compared to mock-infected SJL/J mice
